Source: MetaCyc pathway diagram

Processes:
1. CDP-4-dehydro-3,6-dideoxy-D-glucose => CDP-4-dehydro-3,6-dideoxy-D-glucose epimer
   catalysed by: AscE
2. CDP-4-dehydro-3,6-dideoxy-D-glucose epimer + H+ + NAD(P)H => NAD(P)+ + CDP-ascarylose
   catalysed by: AscF

Pathway name: CDP-ascarylose biosynthesis

Identifier: PWY-5830
